EC 1.17.4.1: ribonucleoside-diphosphate reductase (BRENDA) (part 7 of 10)
Reaction: 2'-deoxyribonucleoside 5'-diphosphate + thioredoxin disulfide + H2O = ribonucleoside 5'-diphosphate + thioredoxin

Protein in Rattus norvegicus: studied in [Moore 1966, Lammers 1983, Holmgren 1981, Engström 1984, Youdale 1982, Larsson 1973, Chimploy 2013]; non-proliferating cells inactivate 88000-90000 Da M1 subunit by degradation into 40000 Da fragments [Whitefield 1989]; Morris hepatoma cells; Novikoff hepatoma cells [Elford 1972]
Reaction and mechanism in Rattus norvegicus: 2'-deoxyribonucleoside 5'-diphosphate + thioredoxin disulfide + H2O = ribonucleoside 5'-diphosphate + thioredoxin proposed mechanism [Lammers 1983]
Natural substrates and products in Rattus norvegicus: ribonucleoside diphosphate + reduced thioredoxin; comment, then products: enzyme catalyzes the first unique step in DNA synthesis 2'-deoxyribonucleoside diphosphate + oxidized thioredoxin + H2O [Lammers 1983]; ribonucleoside diphosphate + reduced thioredoxin -> 2'-deoxyribonucleoside diphosphate + oxidized thioredoxin + H2O (critical and rate-controlling step in pathway leading to DNA synthesis and cell replication) [Elford 1972]; ribonucleoside diphosphate + reduced thioredoxin -> 2'-deoxyribonucleoside diphosphate + oxidized thioredoxin + H2O (thioredoxin is the physiological reductant) [Elford 1972]
Substrates and products in Rattus norvegicus: ribonucleoside diphosphate + reduced thioredoxin => 2'-deoxyribonucleoside diphosphate + oxidized thioredoxin + H2O [Moore 1966, Lammers 1983, Whitefield 1989, Holmgren 1981, Engström 1984, Youdale 1982, Elford 1972, Larsson 1973]; ribonucleoside diphosphate + reduced thioredoxin enzyme catalyzes the first unique step in DNA synthesis; products: 2'-deoxyribonucleoside diphosphate + oxidized thioredoxin + H2O [Lammers 1983]; CDP + thioredoxin -> dCDP + thioredoxin disulfide + H2O [Chimploy 2013]
Metals and ions in Rattus norvegicus: Iron [Lammers 1983]; Mg2+ is not required for activity in vitro [Lammers 1983]; Iron (120000 Da L2 subunit of regenerating liver contains iron) [Youdale 1982]
Activators (+) in Rattus norvegicus: ATP (reduction of CDP and UDP requires 1-2 mM ATP) [Moore 1966]; ATP (further stimulation of dTTP activated GDP reduction) [Moore 1966]; dATP (stimulation of GDP reduction) [Moore 1966]; dGTP (required for ADP reduction, maximal activity with 0.01 mM dGTP) [Moore 1966]; dTTP (stimulation of GDP reduction) [Moore 1966, Holmgren 1981]; dTTP (absolutely required for GDP reduction, less than 10% activity in the absence of dTTP, maximal stimulation with 0.001-0.1 mM dTTP in the absence of ATP and 0.1-1 mM in the presence of ATP, inhibition above) [Moore 1966]; dTTP (required for ADP reduction) [Moore 1966]; ATP stimulation of CDP reduction [Lammers 1983]; dCTP stimulation of UDP reduction [Lammers 1983]; dGTP stimulation of tubercidin diphosphate reduction [Lammers 1983]; dTTP stimulation of UDP reduction [Lammers 1983]; dTTP stimulation of CDP reduction [Lammers 1983]; dTTP stimulation of GDP reduction [Lammers 1983]; dTTP stimulation of purine riboside diphosphate reduction [Lammers 1983]; dTTP stimulation of 2,6-diaminopurine riboside reduction [Lammers 1983]; dTTP stimulation of 2-aminopurineriboside diphosphate reduction [Lammers 1983]; dTTP stimulation of benzimidazoleriboside diphosphate reduction [Lammers 1983]; overview: stimulation of various enzymes [Lammers 1983]; stimulation by effector nucleotides [Lammers 1983]; stimulation with various substrates [Lammers 1983]; ATP (stimulation of CDP reduction) [Holmgren 1981]; dGTP [Holmgren 1981]; ATP [Larsson 1973]; dATP (0.005 mM, stimulation of CDP reduction in absence of ATP, inhibition in presence of ATP) [Larsson 1973]
Inhibitors (-) in Rattus norvegicus: dATP (inhibition of ADP reduction; inhibition of CDP reduction; inhibition of GDP reduction; inhibition of UDP reduction) [Moore 1966]; dGTP (inhibition of CDP reduction; inhibition of GDP reduction; inhibition of UDP reduction) [Moore 1966]; dTTP (inhibition of CDP reduction; inhibition of UDP reduction) [Moore 1966]; dUTP (inhibition of: CDP reduction, UDP reduction) [Moore 1966]; 1,10-phenanthroline [Lammers 1983]; 4-Amino-2-phenylimidazole-5-carboxamide [Lammers 1983]; 4-Methyl-5-amino isoquinoline-1-carboxaldehyde thiosemicarbazone [Lammers 1983]; 5-(1-Aziridinyl)-2,4-dinitrobenzamide [Lammers 1983]; 8-hydroxyquinoline [Lammers 1983]; 8-hydroxyquinoline 5-sulfonate [Lammers 1983]; Catechol derivatives [Lammers 1983]; EDTA [Lammers 1983, Holmgren 1981]; Fe2+ [Lammers 1983]; Hydroxyurea [Lammers 1983, Holmgren 1981, Larsson 1973]; Isoquinoline-1-carboxaldehyde thiosemicarbazone [Lammers 1983]; overview: naturally occuring inhibitors e.g. proteins and nucleotides [Lammers 1983]; Pyridine-2-carboxaldehyde thiosemicarbazone [Lammers 1983]; Pyrogallol derivatives [Lammers 1983]; dATP (inhibition of ADP reduction; inhibition of CDP reduction; inhibition of GDP reduction) [Holmgren 1981]; dGTP (inhibition of UDP reduction) [Holmgren 1981]; dTTP (inhibition of UDP reduction) [Holmgren 1981]; dATP (0.05 mM, 50% inhibition of CDP reduction in presence of optimum ATP concentration i.e. 6 mM, stimulation in absence of ATP; inhibition of CDP reduction) [Larsson 1973]; Fe2+ (no effect of iron salts) [Larsson 1973]
KM in Rattus norvegicus: effect of different nucleoside triphosphates on Km [Moore 1966]; 0.09 mM for CDP (subunit L1) [Youdale 1982]; 0.01 mM for CDP [Larsson 1973]
Specific activity in Rattus norvegicus: 0.0131 µmol/min/mg (purified subunit L2 assayed in the presenc of L1) [Youdale 1982]; 0.015 µmol/min/mg (purified subunit L1 assayed in the presenc of L2, specific for CDP) [Youdale 1982]; strong increase of specific activity during growth of Novikoff hepatoma cells [Elford 1972]
Localisation in Rattus norvegicus: cytoplasm (M1 subunit is exclusively localized in cytoplasm) [Engström 1984]; cytoplasm (enzyme from Novikoff hepatoma tumor cells is associated with a smooth membrane component of the cytoplasm) [Elford 1972]; mitochondrion (incubation of respiring rat liver mitochondria with [14C]cytidine diphosphate leads to accumulation of radiolabeled deoxycytidine and thymidine nucleotides within the mitochondria) [Chimploy 2013]; soluble (mainly present in mitochondrial soluble fraction) [Chimploy 2013]
Source tissue in Rattus norvegicus: liver regenerating liver [Lammers 1983]; Novikoff ascites tumor cell [Lammers 1983, Holmgren 1981]; liver [Whitefield 1989, Chimploy 2013]; liver (regenerating liver) [Youdale 1982, Larsson 1973]
Subunits in Rattus norvegicus: hexamer 4 * 45000 + 1 * 45000 + 1 * 75000, regenerating liver [Lammers 1983]; 88000-90000 Da M1 subunits are degraded into 40000 Da fragments in proliferately quiescent liver cells, intact subunits are only accumulated when the cells replicate DNA [Whitefield 1989]; x * 45000 + 1 * 75000 + 1 * 45000, holoenzyme may have an alpha4,beta,beta' structure, SDS-PAGE [Youdale 1982]; hexamer (4 * 45000 + 1 * 45000 + 1 * 75000, regenerating liver) [Youdale 1982]
Molecular weight in Rattus norvegicus: 45000 4 * 45000 + 1 * 45000 + 1 * 75000, regenerating liver [Lammers 1983]; 75000 4 * 45000 + 1 * 45000 + 1 * 75000, regenerating liver [Lammers 1983]; 45000 Da (4 * 45000 + 1 * 45000 + 1 * 75000, regenerating liver) [Youdale 1982]; 45000 Da (x * 45000 + 1 * 75000 + 1 * 45000, holoenzyme may have an alpha4,beta,beta structure, SDS-PAGE) [Youdale 1982]; 75000 Da (4 * 45000 + 1 * 45000 + 1 * 75000, regenerating liver) [Youdale 1982]; 75000 Da (x * 45000 + 1 * 75000 + 1 * 45000, holoenzyme may have an alpha4,beta,beta structure, SDS-PAGE) [Youdale 1982]
Storage in Rattus norvegicus: -80°C, 0.25 M sucrose, 100 mM Tris-HCl, pH 7.6, 10 mM MgCl2, 2 mM dithiothreitol, 1 month, no loss of activity [Youdale 1982]
Purification in Rattus norvegicus: regenerating liver, dATP-Sepharose affinity chromatography [Youdale 1982]

Protein in Chlamydia trachomatis: studied in [Roshick 2000, Voevodskaya 2006, Jiang 2008b, Voevodskaya 2007, Voevodskaya 2009, Jiang 2010]; a human pathogen [Jiang 2008a]; nrdB (O84835) [Jiang 2008c]
Reaction and mechanism in Chlamydia trachomatis: 2'-deoxyribonucleoside 5'-diphosphate + thioredoxin disulfide + H2O = ribonucleoside 5'-diphosphate + thioredoxin (catalytic mechanism) [Voevodskaya 2007]
Natural substrates and products in Chlamydia trachomatis: CDP + thioredoxin -> 2'-deoxyCDP + thioredoxin disulfide + H2O [Jiang 2008a, Jiang 2008b, Voevodskaya 2007]; ribonucleoside diphosphate + thioredoxin -> 2'-deoxyribonucleoside diphosphate + thioredoxin disulfide + H2O [Voevodskaya 2007]; ribonucleotide reductases catalyze the reduction of ribonucleotides to deoxyribonucleotides for DNA synthesis [Jiang 2008c]; catalysis by a class I RNR begins when a cysteine residue in the alpha2 subunit is oxidized to a thiyl radical by a cofactor about 35 A away in the beta2 subunit. In a class Ia or Ib RNR, a stable tyrosyl radical is the C oxidant, whereas a MnIV/FeIII cluster serves this function in the class Ic enzyme from Chlamydia trachomatis [Jiang 2010]
Substrates and products in Chlamydia trachomatis: ribonucleoside diphosphate + reduced thioredoxin => 2'-deoxyribonucleoside diphosphate + oxidized thioredoxin + H2O [Roshick 2000]; ribonucleoside diphosphate + thioredoxin -> 2'-deoxyribonucleoside diphosphate + thioredoxin disulfide + H2O (the catalytic reaction in class I RNR involves a long-range electron transfer, coupled to proton transfer, between the substrate binding site in protein R1 and the iron/radical site in protein R2) [Voevodskaya 2007]; the RNR reaction involves replacement by hydrogen of the hydroxyl group on the 2'-carbon of the nucleoside diphosphate substrate. This chemically difficult replacement occurs by a free-radical mechanism. The enzyme employs a heterobinuclear MnIV/FeIII cluster for radical initiation. In essence, the MnIV ion of the cluster functionally replaces the Y radical of the conventional class I RNR. The Ct beta2 protein also autoactivates by reaction of its reduced MnII/FeII metal cluster with O2. In this reaction, an unprecedented MnIV/FeIV intermediate accumulates almost stoichiometrically and decays by one-electron reduction of the FeIV site. This reduction is mediated by the near-surface residue, Y222, overview [Jiang 2008c]; substrate is CDP, R2 is the catalytic subunit [Voevodskaya 2009]
Cofactors in Chlamydia trachomatis: manganese-iron cofactor (the class Ic RNR from Chlamydia trachomatis uses a Mn(IV)/Fe(III) cofactor, with high specificity for MnIV, which functionally replaces the tyrosyl radical used by conventional class I RNRs to initiate substrate radical production. The intermediate decays by reduction of the Fe site to the active MnIV/FeIII-R2 complex. The reaction of the MnII/FeII-R2 species with H2O2 proceeds in three resolved steps: sequential oxidation to MnIII/FeIII-R2 and Mn(IV)/Fe(IV)-R2, followed by decay of the intermediate to the active Mn(IV)/Fe(III)-R2 product, kinetics and reaction mechanism, overview) [Jiang 2008a]; thioredoxin [Jiang 2008a, Jiang 2008b, Voevodskaya 2007]; manganese-iron cofactor (the class Ic RNR from Chlamydia trachomatis uses a MnIV/FeIII cofactor, with high specificity for MnIV in place of the tyrosyl radical for radical initiation, R2 is activated when its MnII/FeII form reacts with O2 to generate a MnIV/FeIV intermediate, which decays by reduction of the FeIV site to the active MnIV/FeIII state, the reduction step in this sequence is mediated by residue Y222, overview) [Jiang 2008b]; Mn/Fe redox cofactor (unusual cofactor instead of Fe-Fe cofactor in other RNRs. Assembly, maintenance, and role in catalysis of the MnIV/FeIII cofactor of Ctbeta2 subunit, structure modelling, detailed overview) [Jiang 2008c]; Mn-Fe cofactor (the R2 protein of class I RNR contains a Mn-Fe instead of the standard Fe-Fe cofactor. Ct R2 has a redox-inert phenylalanine replacing the radical-forming tyrosine of classic RNRs, which implies a different mechanism of O2 activation, overview) [Voevodskaya 2009]; MnIV/FeIII cofactor (electron transfer mechanism and conformational identification, role in reaction and mechanism, detailed overview) [Jiang 2010]
Metals and ions in Chlamydia trachomatis: Mg2+ [Roshick 2000, Voevodskaya 2007]; Iron (initiator of catalysis is the paramagnetic Fe(III)Fe(IV) state of the iron cluster. Proposition of reaction scheme of the iron site) [Voevodskaya 2006]; Iron (the class Ic RNR from Chlamydia trachomatis uses a Mn(IV)/Fe(III) cofactor, with high specificity for Mn(IV) in place of the Y for radical initiation, R2 is activated when its MnII/FeII form reacts with O2 to generate a MnIV/FeIV intermediate, which decays by reduction of the FeIV site to the active Mn(IV)/Fe(III) state, the reduction step in this sequence is mediated by residue Y222, overview) [Jiang 2008b]; Manganese (the class Ic RNR from Chlamydia trachomatis uses a Mn(IV)/Fe(III) cofactor, with high specificity for Mn(IV) in place of the Y for radical initiation, R2 is activated when its MnII/FeII form reacts with O2 to generate a MnIV/FeIV intermediate, which decays by reduction of the FeIV site to the active Mn(IV)/Fe(III) state, the reduction step in this sequence is mediated by residue Y222, overview) [Jiang 2008b]; Fe2+ (the manganese- and iron content of the R2 subunit decides about the enzyme activity, determination of metal contents, overview) [Voevodskaya 2007]; Mn2+ (the manganese- and iron content of the R2 subunit decides about the enzyme activity, determination of metal contents, overview) [Voevodskaya 2007]; enzyme redox states, overview [Voevodskaya 2007]; Fe2+ (unusual cofactor instead of Fe-Fe cofactor in other RNRs. Assembly, maintenance, and role in catalysis of the MnIV/FeIII cofactor of Ctbeta2 subunit, structure modelling, detailed overview) [Jiang 2008c]; Mn2+ (unusual cofactor instead of Fe-Fe cofactor in other RNRs. Assembly, maintenance, and role in catalysis of the MnIV/FeIII cofactor of Ctbeta2 subunit, structure modelling, detailed overview) [Jiang 2008c]; Fe2+ (metal content determination of oxidized and reduced subunit R2, electronic features and nuclear geometry of the manganese and iron sites, kinetics, overview. The R2 protein of class I RNR contains a Mn-Fe instead of the standard Fe-Fe cofactor. Ct R2 has a redox-inert phenylalanine replacing the radical-forming tyrosine of classic RNRs, which implies a different mechanism of O2 activation, overview. Structure modelling) [Voevodskaya 2009]; Mg2+ (activates) [Voevodskaya 2009]; Mn2+ (metal content determination of oxidized and reduced subunit R2, electronic features and nuclear geometry of the manganese and iron sites, kinetics, overview. The R2 protein of class I RNR contains a Mn-Fe instead of the standard Fe-Fe cofactor. Ct R2 has a redox-inert phenylalanine replacing the radical-forming tyrosine of classic RNRs, which implies a different mechanism of O2 activation, overview. Structure modelling) [Voevodskaya 2009]
Metals and ions in Chlamydia trachomatis: Fe3+ (MnIV/FeIII cofactor) [Jiang 2010]; Mn(IV) (MnIV/FeIII cofactor) [Jiang 2010]
Activators (+) in Chlamydia trachomatis: ATP [Jiang 2008a, Voevodskaya 2007, Voevodskaya 2009]; DTT [Jiang 2008a]; quantitative activation [Jiang 2008a]; O2 (activates the MnIV/FeIII cofactor, overview) [Jiang 2008b]; DTT (required for activity) [Voevodskaya 2007]; the R2 protein of class I RNR contains a Mn-Fe instead of the standard Fe-Fe cofactor. Ct R2 has a redox-inert phenylalanine replacing the radical-forming tyrosine of classic RNRs, which implies a different mechanism of O2 activation, overview [Voevodskaya 2009]
Inhibitors (-) in Chlamydia trachomatis: Hydroxyurea [Roshick 2000, Voevodskaya 2009]; Hydroxyurea (inhibition of the enzyme by the 1-electron donor hydroxyurea produces the Mn(III)Fe(III) state) [Voevodskaya 2007]; Hydroxyurea (inactivates both Ia/b and Ic beta2 subunits by reducing their C oxidants, reacts with the MnIV/FeIII cofactor to give two distinct products: the homogeneous MnIII/FeIII-beta2 complex, which forms only under turnover conditions, in the presence of alpha2 and the substrate, and a distinct, diamagnetic Mn/Fe cluster, which forms about 900fold less rapidly as a second phase in the reaction under turnover conditions and as the sole outcome in the reaction of MnIV/FeIII-beta2 only) [Jiang 2010]
KM in Chlamydia trachomatis: kinetics, overview [Jiang 2008a]; enzyme redox states, overview [Voevodskaya 2007]
Specific activity in Chlamydia trachomatis: 0.035 µmol/min/mg (recombinant R1 subunit, CDP reduction in the presence of ATP) [Roshick 2000]; 0.048 µmol/min/mg (recombinant DELTA1-248 R1 subunit, CDP reduction in the presence of ATP) [Roshick 2000]; 0.18 µmol/min/mg (recombinant R2 subunit, CDP reduction in the presence of ATP) [Roshick 2000]; activities of recombinant wild-type R1/R2 and chimeric wild-type R2 with truncated R1 mutant DELTA1-248 [Voevodskaya 2007]
Variants in Chlamydia trachomatis: F127Y (similar CDP reductase activity as wild-type) [Roshick 2000]; F127Y/Y129F (10-15% of wild-type CDP reductase activity) [Roshick 2000]; Y129F (no CDP reductase activity) [Roshick 2000]; W51F (site-directed mutagenesis, the decay of the Mn(IV)/Fe(IV) intermediate is slightly affected) [Jiang 2008b]; Y222F (the substitution by site-directed mutagenesis retards the intrinsic decay of the Mn(IV)/Fe(IV) intermediate by about 10fold and diminishes the ability of ascorbate to accelerate the decay by about 65fold but has no detectable effect on the catalytic activity of the Mn(IV)/Fe(III)-R2 product) [Jiang 2008b]; Y338F (site-directed mutagenesis, substitution of Y338, the cognate of the subunit interfacial R2 residue in the R1 S R2 PCET pathway of the conventional class I RNRs, has almost no effect on decay of the Mn(IV)/Fe(IV) intermediate but abolishes catalytic activity) [Jiang 2008b]; construction of truncated R1 mutant DELTA1-248 [Voevodskaya 2007]
Subunits in Chlamydia trachomatis: tetramer (2 * R1 subunit + 2 * R2 subunit) [Jiang 2008a, Voevodskaya 2007]; interaction of the alpha2 and beta2 subunits during the reaction, comparison to the RNR from Escherichia coli, overview [Jiang 2008c]; heterotetramer (R1R2 complex) [Voevodskaya 2009]; tetramer (alpha2beta2, with subunits alpha1, alpha2, beta1, and beta2) [Jiang 2010]
pH optimum in Chlamydia trachomatis: 7.6 (assay at) [Jiang 2008b]; 7.4 (assay at) [Voevodskaya 2007]
Temperature optimum in Chlamydia trachomatis: 22 °C (assay at) [Jiang 2008a]; 37 °C (assay at) [Jiang 2008b]; 25 °C (assay at) [Voevodskaya 2007]; 22 °C (assay at room temperature) [Voevodskaya 2009]
Oxidation stability in Chlamydia trachomatis: the enzyme is not stable to to reactive oxygen and nitrogen species, RO(N)S, produced by the hosts immune system [Jiang 2008a]
Crystal structure in Chlamydia trachomatis: subunit R2, X-ray diffraction structure determination and analysis at 2.75-2.90 A resolution [Voevodskaya 2009]
Cloning in Chlamydia trachomatis: expression of wild-type and amino terminal deleted DELTA1-248 R1 subunit and wild-type, F127Y, Y129F and F127Y/Y129F mutant R2 subunit in Escherichia coli [Roshick 2000]; overexpression of wild-type and mutant R2 subunits in Escherichia coli strain BL21(DE3) [Jiang 2008b]; expression of wild-type R2 and R1 and of truncated R1 mutant DELTA1-248 in Escherichia coli [Voevodskaya 2007]
Purification in Chlamydia trachomatis: recombinant wild-type R1 and R2 subunits and F127Y, Y129F and F127Y/Y129F R2 mutant subunits [Roshick 2000]
Application in Chlamydia trachomatis: pharmacology (inhibition of RNRs is a proven strategy for combating cancer and some viruses) [Jiang 2008a]
Names used in Chlamydia trachomatis: a class Ic ribonucleotide reductase [Jiang 2008a]; RNR [Jiang 2008a, Jiang 2008b, Voevodskaya 2007, Voevodskaya 2009]; a class I ribonucleotide reductase [Voevodskaya 2007]; class I RNR [Jiang 2008c, Jiang 2010]; class I ribonucleotide reductase [Voevodskaya 2009]; ribonucleotide reductase [Voevodskaya 2009]; class Ic ribonucleotide reductase [Jiang 2010]

Protein in Bos taurus: studied in [Kjoller Larsen 1982, Mattaliano 1981, Lammers 1983, Yang 1990, Holmgren 1981]; calf [Engström 1979]
Reaction and mechanism in Bos taurus: 2'-deoxyribonucleoside 5'-diphosphate + thioredoxin disulfide + H2O = ribonucleoside 5'-diphosphate + thioredoxin proposed mechanism [Lammers 1983]
Natural substrates and products in Bos taurus: ribonucleoside diphosphate + reduced thioredoxin; comment, then products: enzyme catalyzes the first unique step in DNA synthesis 2'-deoxyribonucleoside diphosphate + oxidized thioredoxin + H2O [Lammers 1983]
Substrates and products in Bos taurus: ribonucleoside diphosphate + reduced thioredoxin => 2'-deoxyribonucleoside diphosphate + oxidized thioredoxin + H2O [Kjoller Larsen 1982, Mattaliano 1981, Lammers 1983, Yang 1990, Holmgren 1981, Engström 1979]; ribonucleoside diphosphate + reduced thioredoxin enzyme catalyzes the first unique step in DNA synthesis; products: 2'-deoxyribonucleoside diphosphate + oxidized thioredoxin + H2O [Lammers 1983]
Metals and ions in Bos taurus: Iron [Lammers 1983]; Mg2+ 2fold stimulation [Lammers 1983]; Mg2+ is not required for activity in vitro [Lammers 1983]; Iron (nonheme iron is an essential component of the enzyme) [Engström 1979]; Mg2+ (thymus enzyme: about 50% activity in absence of added Mg2+, optimal Mg2+ concentration varies with concentration of nucleotide effector) [Engström 1979]; salt-dependence of calf thymus enzyme: optimal activity in 40 mM 4-(2-hydroxyethyl)-1-piperazineethanesulfonic acid buffer, pH 7.6, in the presence of 80-120 mM KCl, precipitation in lower salt concentration, inhibition in higher salt concentration [Engström 1979]
Activators (+) in Bos taurus: ATP stimulation of UDP reduction [Lammers 1983]; ATP stimulation of CDP reduction [Lammers 1983]; dCTP stimulation of UDP reduction [Lammers 1983]; dGTP stimulation of ADP reduction [Lammers 1983]; dGTP stimulation of tubercidin diphosphate reduction [Lammers 1983]; dTTP stimulation of UDP reduction [Lammers 1983]; dTTP stimulation of CDP reduction [Lammers 1983]; dTTP stimulation of GDP reduction [Lammers 1983]; dTTP stimulation of purine riboside diphosphate reduction [Lammers 1983]; dTTP stimulation of 2,6-diaminopurine riboside reduction [Lammers 1983]; dTTP stimulation of 2-aminopurineriboside diphosphate reduction [Lammers 1983]; dTTP stimulation of benzimidazoleriboside diphosphate reduction [Lammers 1983]; overview: stimulation of various enzymes [Lammers 1983]; stimulation by effector nucleotides [Lammers 1983]; stimulation with various substrates [Lammers 1983]; ATP (stimulation of UDP reduction) [Holmgren 1981]; ATP (stimulation of CDP reduction) [Holmgren 1981]; dGTP (stimulation of ADP reduction) [Holmgren 1981]; dTTP (stimulation of GDP reduction) [Holmgren 1981]
Inhibitors (-) in Bos taurus: 2,3,4-trihydroxybenzohydroxamic acid (0.009 mM, 50% inhibition, reversible) [Kjoller Larsen 1982]; 3,4-dihydroxybenzohydroxamic acid (0.033 mM, 50% inhibition, reversible) [Kjoller Larsen 1982]; Hydroxyurea [Kjoller Larsen 1982, Holmgren 1981]; N,2,3,4-tetrahydroxybenzamide (0.012 mM, 50% inhibition, reversible) [Kjoller Larsen 1982]; 1,10-phenanthroline [Lammers 1983]; 3,5-diamino-1H-1,2,4-triazole trivial name guanazole [Lammers 1983]; bathophenanthroline disulfonate [Lammers 1983]; EDTA [Lammers 1983, Holmgren 1981, Engström 1979]; Hydroxyurea 1 mM, complete inactivation of thymus enzyme [Lammers 1983]; Isoquinoline-1-carboxaldehyde thiosemicarbazone [Lammers 1983]; overview: naturally occuring inhibitors e.g. proteins and nucleotides [Lammers 1983]; FTLDADF (last seven amino acid residues of carboxyl terminus of the R2 subunit of mouse enzyme and its N-alpha-acetyl derivative inhibit thymus enzyme) [Yang 1990]; N-alpha-acetyl-FTLDADF [Yang 1990]; 3,5-diamino-1H-1,2,4-triazole (0.001 mM, 50% inhibition of CDP and UDP reduction, 0.05 mM, 50% inhibition of ADP reduction) [Holmgren 1981]; dATP (0.005 mM, 50% inhibition of CDP and UDP reduction, 0.005 mM, 50% inhibition of GDP and ADP reduction; inhibition of ADP reduction; inhibition of CDP reduction; inhibition of GDP reduction) [Holmgren 1981]; dGTP (0.05 mM, 50% inhibition of GDP reduction; 0.1 mM, 50% inhibition of CDP and UDP reduction; inhibition of UDP reduction) [Holmgren 1981]; dTTP (inhibition of UDP reduction) [Holmgren 1981]; 2'-deoxy-2'-azidocytidine diphosphate (thymus enzyme, reversible inhibition) [Engström 1979]; bathophenanthroline sulfonate (1.5 mM, complete inactivation after 30 min, complete reactivation with FeCl3) [Engström 1979]; Hydroxyurea (1 mM, approx. 90% inhibition; thymus enzyme, reversible inhibition) [Engström 1979]
Ki in Bos taurus: 0.02 mM for N-alpha-acetyl-FTLDADF (N-alpha-acetyl heptapeptide, identical to the last seven amino acids of R2 subunit C-terminus from mouse enzyme) [Yang 1990]; 0.023 mM for 2'-deoxy-2'-azidocytidine diphosphate [Engström 1979]
Specific activity in Bos taurus: optimal activity in 40 mM 4-(2-hydroxyethyl)-1-piperazineethansulfonic acid, pH 7.6, 80-120 mM KCl [Engström 1979]; 0.0237 µmol/min/mg [Engström 1979]
Source tissue in Bos taurus: thymus (calf) [Mattaliano 1981]; thymus calf [Lammers 1983]; thymus [Yang 1990, Holmgren 1981, Engström 1979]
Subunits in Bos taurus: x * 84000 + x * 58000, 84000 Da subunit is predominantly monomeric under experimental conditions, 58000 Da subunit may be oligomeric, SDS-PAGE [Mattaliano 1981]; tetramer 2 * 84000 + 2 * 55000, SDS-PAGE [Lammers 1983]
Molecular weight in Bos taurus: 58000 Da (x * 84000 + x * 58000, 84000 Da subunit is predominantly monomeric under experimental conditions, 58000 Da subunit may be oligomeric, SDS-PAGE) [Mattaliano 1981]; 84000 Da (x * 84000 + x * 58000, 84000 Da subunit is predominantly monomeric under experimental conditions, 58000 Da subunit may be oligomeric, SDS-PAGE) [Mattaliano 1981]; 55000 2 * 84000 + 2 * 55000, SDS-PAGE [Lammers 1983]; 84000 2 * 84000 + 2 * 55000, SDS-PAGE [Lammers 1983]
Temperature range in Bos taurus: 25-37 °C (reaction rate is about twice as fast at 37°C as the rate at 25°C) [Engström 1979]
Storage in Bos taurus: -70°, 50 mM Tris-HCl, pH 7.6, 100 mM KCl, several months, no loss of activity [Engström 1979]
Purification in Bos taurus: streptomycin, ammonium sulfate, DEAE-cellulose, hydroxylapatite, dATP-Sepharose [Engström 1979]

Protein in Oryctolagus cuniculus: studied in [Lammers 1983, Holmgren 1981, Hopper 1972, Hopper 1978, Sinhababu 1995]
Reaction and mechanism in Oryctolagus cuniculus: 2'-deoxyribonucleoside 5'-diphosphate + thioredoxin disulfide + H2O = ribonucleoside 5'-diphosphate + thioredoxin proposed mechanism [Lammers 1983]
Natural substrates and products in Oryctolagus cuniculus: ribonucleoside diphosphate + reduced thioredoxin; comment, then products: enzyme catalyzes the first unique step in DNA synthesis 2'-deoxyribonucleoside diphosphate + oxidized thioredoxin + H2O [Lammers 1983]
Substrates and products in Oryctolagus cuniculus: ribonucleoside diphosphate + reduced thioredoxin => 2'-deoxyribonucleoside diphosphate + oxidized thioredoxin + H2O [Lammers 1983, Holmgren 1981, Hopper 1972, Hopper 1978, Sinhababu 1995]; ribonucleoside diphosphate + reduced thioredoxin enzyme catalyzes the first unique step in DNA synthesis; products: 2'-deoxyribonucleoside diphosphate + oxidized thioredoxin + H2O [Lammers 1983]; CDP + reduced dithiothreitol <=> 2'-dCDP + oxidized dithiothreitol + H2O [Sinhababu 1995]; CDP + reduced dithiothreitol <=> dCDP + oxidized dithiothreitol + H2O [Sinhababu 1995]
Metals and ions in Oryctolagus cuniculus: Iron [Lammers 1983]; Mg2+ [Lammers 1983]; Iron (Fe2+ stimulates) [Hopper 1972]; Mg2+ (absolutely required) [Hopper 1972]
Activators (+) in Oryctolagus cuniculus: ATP stimulation of UDP reduction [Lammers 1983]; ATP stimulation of CDP reduction [Lammers 1983]; dCTP stimulation of UDP reduction [Lammers 1983]; dGTP stimulation of ADP reduction [Lammers 1983]; dGTP stimulation of tubercidin diphosphate reduction [Lammers 1983]; dTTP stimulation of UDP reduction [Lammers 1983]; dTTP stimulation of CDP reduction [Lammers 1983]; dTTP stimulation of GDP reduction [Lammers 1983]; dTTP stimulation of purine riboside diphosphate reduction [Lammers 1983]; dTTP stimulation of 2,6-diaminopurine riboside reduction [Lammers 1983]; dTTP stimulation of 2-aminopurineriboside diphosphate reduction [Lammers 1983]; dTTP stimulation of benzimidazoleriboside diphosphate reduction [Lammers 1983]; overview: stimulation of various enzymes [Lammers 1983]; stimulation by effector nucleotides [Lammers 1983]; stimulation with various substrates [Lammers 1983]; ATP (stimulation of UDP reduction) [Holmgren 1981]; ATP (stimulation of CDP reduction) [Holmgren 1981, Hopper 1972]; dGTP (stimulation of ADP reduction) [Holmgren 1981]; dTTP (stimulation of GDP reduction) [Holmgren 1981]; Dithiols (required for in vitro reduction) [Hopper 1972]; 2-mercaptoethanol (25 mM, maximal activation, 70% of activity with dithiothreitol) [Sinhababu 1995]; dithioerythritol (0.5 mM, maximal activation, 94% of activity with dithiothreitol) [Sinhababu 1995]; dithiothreitol (optimal in vitro activity with 10 mM, inhibition above) [Sinhababu 1995]
Inhibitors (-) in Oryctolagus cuniculus: 1,10-phenanthroline [Lammers 1983]; 8-hydroxyquinoline [Lammers 1983]; 8-hydroxyquinoline 5-sulfonate [Lammers 1983]; bathophenanthroline disulfonate [Lammers 1983]; Hydroxyurea [Lammers 1983, Holmgren 1981, Sinhababu 1995]; overview: naturally occuring inhibitors e.g. proteins and nucleotides [Lammers 1983]; dATP (inhibition of ADP reduction; inhibition of CDP reduction; inhibition of GDP reduction) [Holmgren 1981]; dGTP [Holmgren 1981]; dTTP [Holmgren 1981]; 8-hydroxyquinoline 5-sulfonate (no inhibition in the presence of excess iron) [Hopper 1978]; bathophenanthroline sulfonate (no effect in the presence of excess iron) [Hopper 1978]; dithiothreitol (higher than 10 mM, activation below) [Sinhababu 1995]; UDP (inhibition of CDP reduction) [Sinhababu 1995]
Ki in Oryctolagus cuniculus: 0.029 mM for UDP [Sinhababu 1995]; 0.69 mM for Hydroxyurea [Sinhababu 1995]
KM in Oryctolagus cuniculus: 0.0014 mM for CDP (in the presence of 5'-adenylimidodiphosphate) [Sinhababu 1995]; 0.0023 mM for CDP (in the presence of ATP) [Sinhababu 1995]
Specific activity in Oryctolagus cuniculus: 0.00028 µmol/min/mg (partially purified enzyme) [Hopper 1972]; 0.00837 µmol/min/mg [Hopper 1978]; 0.0000045 µmol/min/mg (partially purified enzyme, CDP reduction) [Sinhababu 1995]
Source tissue in Oryctolagus cuniculus: bone marrow [Lammers 1983, Hopper 1972, Hopper 1978]
Stability in Oryctolagus cuniculus: glycerol and ATP required for stabilization [Hopper 1978]
Storage in Oryctolagus cuniculus: -15°C or -70°C, 10 mM histidine-HCl, pH 7.0, 2 mM dithiotreitol, 40% glycerol, 2 mM ATP, 6 months, no loss of activity [Hopper 1978]; -15°C, 10 mM histidine-HCl, pH 7.0, 2 mM dithiotreitol, 2 mM ATP, 6 months, 80% loss of activity [Hopper 1978]; -70°C, 10 mM histidine-HCl, pH 7.0, 2 mM dithiothreitol, 2 mM ATP, 6 months 60% loss of activity [Hopper 1978]
Purification in Oryctolagus cuniculus: ammonium sulfate, Sephadex G-200, partially purified [Hopper 1972]; partial [Hopper 1972]; ammonium sulfate, Sephadex G-200, dATP-Sepharose [Hopper 1978]; gel filtration, ATP-agarose, partial purification [Sinhababu 1995]

References:
[Moore 1966] Moore, E.C.; Hurlbert, R.B. Regulation of mammalian deoxyribonucleotide biosynthesis by nucleotides as activators and inhibitors (1966), J. Biol. Chem., 241, 4802-4809.
[Kjoller Larsen 1982] Kjoller Larsen, I.; Sj๖berg, B.M.; Thelander, L. Characterization of the active site of ribonucleotide reductase of Escherichia coli, bacteriophage T4 and mammalian cells by inhibition studies with hydroxyurea analogues (1982), Eur. J. Biochem., 125, 75-81.
[Mattaliano 1981] Mattaliano, R.J.; Sloan, A.M.; Plumer, E.R.; Klippenstein, G.L. Purification of the two complementary subunits of ribonucleotide reductase from calf thymus (1981), Biochem. Biophys. Res. Commun., 102, 667-674.
[Lammers 1983] Lammers, M.; Follmann, H. The ribonucleotide reductases - a unique group of metalloenzymes essential for cell proliferation (1983), Struct. Bonding, 54, 27-91.
[Whitefield 1989] Whitefield, J.F.; Sikorska, M.; Youdale, T.; Brewer, L.; Richards, R.; Walker, P.R. Ribonucleotide reductase - new twists in an old tale (1989), Adv. Enzyme Regul., 28, 113-123.
[Yang 1990] Yang, F.D.; Spanevello, R.A.; Celiker, I.; Hirschmann, R.; Rubin, H.; Cooperman, B.S. The carboxyl terminus heptapeptide of the R2 subunit of mammalian ribonucleotide reductase inhibits enzyme activity and can be used to purify the R1 subunit (1990), FEBS Lett., 272, 61-64.
[Holmgren 1981] Holmgren, A. Regulation of ribonucleotide reductase (1981), Curr. Top. Cell. Regul., 19, 47-76.
[Hopper 1972] Hopper, S. Ribonucleotide reductase of rabbit bone marrow. I. Purification, properties, and separation into two protein fractions (1972), J. Biol. Chem., 247, 3336-3340.
[Engström 1984] Engström, Y.; Rozell, B.; Hansson, H.A.; Stemme, S.; Thelander, L. Localization of ribonucleotide reductase in mammalian cells (1984), EMBO J., 3, 863-867.
[Youdale 1982] Youdale, T.; MacManus, J.P.; Whitefield, J.F. Rat liver ribonucleotide reductase: separation, purification, and properties of two nonidentical subunits (1982), Can. J. Biochem., 60, 463-470.
[Engström 1979] Engström, Y.; Eriksson, S.; Thelander, L.; Akerman, M. Ribonucleotide reductase from calf thymus. Purification and properties (1979), Biochemistry, 18, 2941-2948.
[Hopper 1978] Hopper, S. Ribonucleotide reductase of rabbit bone marrow (1978), Methods Enzymol., 51, 237-246.
[Elford 1972] Elford, H.L. Functional regulation of mammalian ribonucleotide reductase (1972), Adv. Enzyme Regul., 10, 19-38.
[Larsson 1973] Larsson, A. Ribonucleotide reductase from regenerating rat liver. II. Substrate phosphorylation level and effect of deoxyadenosine triphosphate (1973), Biochim. Biophys. Acta, 324, 447-451.
[Sinhababu 1995] Sinhababu, A.K.; Boehlert, C.C.; Gan, L.S.; Yanni, S.B.; Thakker, D.R. High-performance liquid chromatographic purification, optimization of the assay, and properties of ribonucleoside diphosphate reductase from rabbit bone marrow (1995), Arch. Biochem. Biophys., 317, 285-291.
[Roshick 2000] Roshick, C.; Iliffe-Lee, E.R.; McClarty, G. Cloning and characterization of ribonucleotide reductase from chlamydia trachomatis (2000), J. Biol. Chem., 275, 38111-38119.
[Voevodskaya 2006] Voevodskaya, N.; Narvaez, A.J.; Domkin, V.; Torrents, E.; Thelander, L.; Graeslund, A. Chlamydial ribonucleotide reductase: tyrosyl radical function in catalysis replaced by the FeIII-FeIV cluster (2006), Proc. Natl. Acad. Sci. USA, 103, 9850-9854.
[Jiang 2008a] Jiang, W.; Xie, J.; N?rgaard, H.; Bollinger, J.M.; Krebs, C. Rapid and quantitative activation of Chlamydia trachomatis ribonucleotide reductase by hydrogen peroxide (2008), Biochemistry, 47, 4477-4483.
[Jiang 2008b] Jiang, W.; Saleh, L.; Barr, E.W.; Xie, J.; Gardner, M.M.; Krebs, C.; Bollinger, J.M. Branched activation- and catalysis-specific pathways for electron relay to the manganese/iron cofactor in ribonucleotide reductase from Chlamydia trachomatis (2008), Biochemistry, 47, 8477-8484.
[Voevodskaya 2007] Voevodskaya, N.; Lendzian, F.; Ehrenberg, A.; Graeslund, A. High catalytic activity achieved with a mixed manganese-iron site in protein R2 of Chlamydia ribonucleotide reductase (2007), FEBS Lett., 581, 3351-3355.
[Jiang 2008c] Jiang, W.; Yun, D.; Saleh, L.; Bollinger, J.M.; Krebs, C. Formation and function of the manganese(IV)/iron(III) cofactor in Chlamydia trachomatis ribonucleotide reductase (2008), Biochemistry, 47, 13736-13744.
[Voevodskaya 2009] Voevodskaya, N.; Lendzian, F.; Sanganas, O.; Grundmeier, A.; Graeslund, A.; Haumann, M. Redox intermediates of the Mn-Fe Site in subunit R2 of Chlamydia trachomatis ribonucleotide reductase: an X-ray absorption and EPR study (2009), J. Biol. Chem., 284, 4555-4566.
[Jiang 2010] Jiang, W.; Xie, J.; Varano, P.T.; Krebs, C.; Bollinger, J.M. Two distinct mechanisms of inactivation of the class Ic ribonucleotide reductase from Chlamydia trachomatis by hydroxyurea: implications for the protein gating of intersubunit electron transfer (2010), Biochemistry, 49, 5340-5349.
[Chimploy 2013] Chimploy, K.; Song, S.; Wheeler, L.J.; Mathews, C.K. Ribonucleotide reductase association with mammalian liver mitochondria (2013), J. Biol. Chem., 288, 13145-13155.